GTPase-activating protein BEM3 (BEM3, YPL115C, UniProt P32873); also called Bud emergence protein 3

Organism: Saccharomyces cerevisiae S288C
General function: signal transduction
Specific function: GTPase-activating protein (GAP) for CDC42 and less efficiently for RHO1. Negative regulator of the pheromone-response pathway through the STE20 protein kinase.

Pathways:
Stress-activated signalling pathways: pheromone stress test 1 (PW012843)

Gene Ontology:
Function: mating projection tip; septin ring organization; cell cortex; GTPase activator activity; signal transduction; negative regulation of Rho protein signal transduction; establishment of cell polarity; phosphatidylinositol-3-phosphate binding; cytoplasm; cellular bud tip; incipient cellular bud site